A KEGG ortholog group

## Pathways
- Quorum sensing (map02024)

## Functional classification
- KEGG Orthology (KO) > Brite Hierarchies > Protein families: signaling and cellular processes > Bacterial toxins
- Bacterial toxins > Type II toxins: Membrane damaging toxins > Pore-forming toxins, Other

Name of this ortholog: hemolysin BL lytic component L2
KEGG ortholog K11036
Symbol: hblC

## References
- Fagerlund A et al. Bacillus cereus Nhe is a pore-forming toxin with structural and functional properties similar to the ClyA (HlyE, SheA) family of haemolysins, able to induce osmotic lysis in epithelia. Microbiology 154:693-704 (2008) doi:10.1099/mic.0.2007/014134-0
- Ryan PA et al. Molecular cloning and characterization of the genes encoding the L1 and L2 components of hemolysin BL from Bacillus cereus. J Bacteriol 179:2551-6 (1997) PMID:9098052
